TRX recycling in Arabidopsis thaliana
Subsystem of OptFlux repository model Arabidopsis_core_model, a genome-scale metabolic model of Arabidopsis thaliana. It holds 1 reaction and 4 genes.

1. Thioredoxin reductase, EC 1.8.1.9
   Nicotinamide adenine dinucleotide phosphate - reduced + Oxidized thioredoxin -> Nicotinamide adenine dinucleotide phosphate + Reduced thioredoxin  (cytosol)
   Genes: 2*(NTRB [AT4G35460] or NTRA [AT2G17420] or NTRC [AT2G41680])